Pathway figure: Simplified metabolic map of the central metabolism of A
Paper: Insights into Actinobacillus succinogenes Fermentative Metabolism in a Chemically Defined Growth Medium. James B. McKinlay, et al. Appl Environ Microbiol. 2005 Nov;71(11):6651-6656. PMC1287747, F1

Caption: Simplified metabolic map of the central metabolism of A. succinogenes. Thin black arrows represent glucose uptake, pentose phosphate pathway, and Embden-Meyerhoff-Parnas pathway reactions. Gray arrows represent C3pathway reactions. Thick black arrows represent C4pathway reactions. Dashed arrows represent TCA-associated reactions that have not been tested. 1, hexokinase or PEP:glucose phosphotransferase; 2, pentose phosphate pathway; 3, Embden-Meyerhoff-Parnas pathway; 4, pyruvate kinase and PEP:glucose phosphotransferase; 5, pyruvate-formate lyase; 6, acetaldehyde dehydrogenase and alcohol dehydrogenase; 7, phosphotransacetylase and acetate kinase; 8, PEP carboxykinase; 9, malate dehydrogenase, fumarase, and fumarate reductase; 10, succinyl-CoA synthetase, αKG dehydrogenase, and αKG synthase; 11, isocitrate dehydrogenase and aconitase; 12, citrate lyase and citrate synthase. Metabolites: Glc, glucose; G6P, glucose-6-phosphate; Pyr, pyruvate; For, formate; AcCoA, acetyl-CoA; EtOH, ethanol; Ace, acetate; OAA, oxaloacetate; Suc, succinate; Cit, citrate.
